Possible Homo sapiens genes, matched automatically to the figure's text: FADD, SMAD1, NAMPT, CAT, CINN

Caption: Expression ratios representing the changing abundance of 237 bone-related mRNA species in MC3T3-E1 cells between days 5 and 10 in culture were used to populate the IPA osteoarthritis pathway network and signaling pathway activation state was assessed using the IPA molecular pathway predictor tool. Observed upregulation and downregulation of mRNAs are shown in red and green, respectively, while predicted activation or inhibition of signaling intermediates and pathways are shown in orange and blue.
Paper: Transcriptomic characterization of signaling pathways associated with osteoblastic differentiation of MC-3T3E1 cells. Louis M. Luttrell, et al. PLoS One. 2019;14(1):e0204197. PMC6319725, F9
Pathway figure: Transcriptomic characterization of signaling pathways associated with osteoblastic differentiation of MC-3T3E1 cells
